Organism: Homo sapiens
Cofactors: FAD, Flavin Mononucleotide
EC: 1.6.2.4

Reactions catalysed:
Doxorubicin => Doxorubicinol deoxaglycone
Zidovudine + Oxygen + FMNH2 + NADPH => 3'-Amino-3'-deoxythymidine + Hydrogen Ion + Water + FMN + NADP

Function:
This enzyme is required for electron transfer from NADP to cytochrome P450 in microsomes. It can also provide electron transfer to heme oxygenase and cytochrome B5.

Enzyme or complex: NADPH--cytochrome P450 reductase (POR, UniProt P16435)